Pathway: bacilysin biosynthesis
Organism: Bacillus subtilis (strain 168)

Class: Antibiotic biosynthesis

Member: Prephenate decarboxylase, gene bacA (BSU37740), UniProt P39638, EC 4.1.1.100
  prephenate + H(+) = 3-[(4R)-4-hydroxycyclohexa-1,5-dien-1-yl]-2-oxopropanoate + CO2 [RHEA:33499] PMID:20052993, PMID:22483065
  Location: Cytoplasm
  Function: Part of the bacABCDEF operon responsible for the biosynthesis of the nonribosomally synthesized dipeptide antibiotic bacilysin, composed of L-alanine and L-anticapsin. Bacilysin is an irreversible inactivator of the glutaminase domain of glucosamine synthetase (PubMed:15609023, PubMed:20052993). BacA is an unusual prephenate decarboxylase that avoids the typical aromatization of the cyclohexadienol ring of prephenate (PubMed:20052993, PubMed:22483065). BacA catalyzes the protonation of prephenate (1-carboxy-4-hydroxy-alpha-oxo-2,5-cyclohexadiene-1-propanoic acid) at C6 position, followed by a decarboxylation to produce the endocyclic-delta(4),delta(8)-7R-dihydro-hydroxyphenylpyruvate (en-H2HPP) (PubMed:20052993, PubMed:22483065, PubMed:22765234). En-H2HPP is able to undergo a slow nonenzymatic isomerization to produce the exocyclic-delta(3),delta(5)-dihydro-hydroxyphenylpyruvate (ex-H2HPP) (PubMed:20052993, PubMed:22483065). BacA isomerizes only the pro-R double bond in prephenate (PubMed:22483065).
  Evidence for the pathway: experimental (PMID:22765234, PMID:12372825)
Member: H2HPP isomerase, gene bacB (BSU37730), UniProt P39639, EC 5.3.3.19
  3-[(4R)-4-hydroxycyclohexa-1,5-dien-1-yl]-2-oxopropanoate = 3-[(1E,4R)-4-hydroxycyclohex-2-en-1-ylidene]pyruvate [RHEA:33819] PMID:19776011, PMID:20052993, PMID:22483065
  Cofactors: Fe(2+), Co(2+)
  Location: Cytoplasm
  Function: Part of the bacABCDEF operon responsible for the biosynthesis of the nonribosomally synthesized dipeptide antibiotic bacilysin, composed of L-alanine and L-anticapsin. Bacilysin is an irreversible inactivator of the glutaminase domain of glucosamine synthetase (PubMed:15609023, PubMed:20052993). BacB catalyzes the allylic isomerization of the endocyclic-delta(4),delta(8)-7R-dihydro-hydroxyphenylpyruvate (en-H2HPP) to generate a mixture of 3E,7R- and 3Z, 7R-olefins (E/Z ration of 3/1) of the exocyclic-delta(3),delta(5)-dihydro-hydroxyphenylpyruvate (ex-H2HPP) (PubMed:19776011, PubMed:20052993, PubMed:22483065, PubMed:22765234).
  Evidence for the pathway: experimental (PMID:22765234, PMID:12372825, PMID:19776011, PMID:20052993, PMID:22483065)
Member: Dihydroanticapsin 7-dehydrogenase, gene bacC (BSU37720), UniProt P39640, EC 1.1.1.385
  L-dihydroanticapsin + NAD(+) = L-anticapsin + NADH + H(+) [RHEA:44628] PMID:23317005
  Evidence for the pathway: curator inference (PMID:23317005)
Member: Alanine--anticapsin ligase, gene bacD (BSU37710), UniProt P39641, EC 6.3.2.49
  L-anticapsin + L-alanine + ATP = bacilysin + ADP + phosphate + H(+) [RHEA:44332] PMID:16030213, PMID:22407814, PMID:23317005, PMID:24702628
  Cofactors: Mg(2+)
  Function: Part of the bacABCDEFG operon responsible for the biosynthesis of bacilysin, an irreversible inactivator of the glutaminase domain of glucosamine synthetase. Catalyzes the formation of alpha-dipeptides from various L-amino acids in the presence of ATP. In vivo catalyzes the ligation of L-alanine and L-anticapsin (epoxycyclohexanonyl-Ala) to produce the final bacilysin antibiotic (L-Ala-L-4S-cyclohexenonyl-Ala dipeptide). The substrate specificity is restricted to small amino acids such as L-Ala, for the N-terminal end of the dipeptide, whereas a wide range of hydrophobic amino acids such as L-Phe, L-Tyr and L-Met are recognized for the C-terminal end.
  Evidence for the pathway: curator inference (PMID:23317005)
Member: Transaminase BacF, gene bacF (BSU37690), UniProt P39643, EC 2.6.1.-
  Cofactors: pyridoxal 5'-phosphate
  Location: Cytoplasm
  Function: Part of the bacABCDEF operon responsible for the biosynthesis of the nonribosomally synthesized dipeptide antibiotic bacilysin, composed of L-alanine and L-anticapsin. Bacilysin is an irreversible inactivator of the glutaminase domain of glucosamine synthetase (PubMed:20052993). Catalyzes the reductive amination of the C2 ketone of tetrahydro-hydroxyphenylpyruvate (H4HPP), with L-Phe as an amino donor, to yield tetrahydrotyrosine (H4Tyr) diastereomer (PubMed:22765234). D-Phe is not an effective amino donor (PubMed:22765234). BacF associated to BacG converts 3E,7R- and 3Z,7R-ex-H2HPP to 2S,4R,7R- and 2S,4S,7R-H4Tyr, respectively. Given that bacilysin has the 2S,4S stereochemistry in its anticapsin moiety, it is likely that the 2S,4S-H4Tyr is the diastereomer used for the biosynthesis (PubMed:22765234).
  Evidence for the pathway: curator inference (PMID:12372825, PMID:20052993, PMID:22765234)
Member: NADPH-dependent reductase BacG, gene bacG (BSU37680), UniProt P39644, EC 1.3.1.-
  Location: Cytoplasm
  Function: Along with the bacABCDEF operon, BacG is involved in the biosynthesis of the nonribosomally synthesized dipeptide antibiotic bacilysin, composed of L-alanine and L-anticapsin. Bacilysin is an irreversible inactivator of the glutaminase domain of glucosamine synthetase (PubMed:20052993). BacG catalyzes the stereoselective reduction of exocyclic-delta(3),delta(5)-dihydro-hydroxyphenylpyruvate (ex-H2HPP), adding a pro-S hydride equivalent to C4 position to yield tetrahydro-hydroxyphenylpyruvate (H4HPP) (PubMed:22765234, PubMed:23519407). Although the 3Z,7R-ex-H2HPP isomer is kinetically disfavored by BacB and produced in a smaller quantity than 3E,7R-ex-H2HPP, it is the preferred substrate for the conjugate reduction reaction of BacG (PubMed:22765234, PubMed:23519407).
  Evidence for the pathway: experimental (PMID:22765234, PMID:12372825, PMID:20052993)
